Causal activity model. Organism: Mus musculus.

1. activity of Rnf170 [PMID 31076723]
   is causally upstream of or within innate immune response [PMID 31076723]

2. activity of Rnf170 [PMID 31076723]
   is causally upstream of or within protein K48-linked ubiquitination [PMID 31076723]

3. protein binding, enabled by Tlr3 [PMID 31076723]

4. protein binding, enabled by Rnf170 [PMID 31076723]

5. ubiquitin protein ligase activity, enabled by Rnf170 [PMID 31076723]

Gene products: Rnf170, Tlr3

Model: Rnf170 mouse PMID:31076723